Compound: B-Norcholest-4-en-3-one
KEGG compound C15119

[Properties]
Formula: C26H42O
Exact mass: 370.3236
Mol weight: 370.6111

[Cross-references]
PubChem: 17396116
ChEBI: 79638
NIKKAJI: J2.793.048D
